Reaction: palmitoyl-CoA,ferrocytochrome b5:oxygen oxidoreductase (14,15-cis-dehydrogenating)
KEGG reaction R11012

Equation:
Palmitoyl-CoA + 2 Ferrocytochrome b5 + Oxygen + 2 H+ <=> (14Z)-Hexadec-14-enoyl-CoA + 2 Ferricytochrome b5 + 2 H2O

Compounds:
  H2O (C00001, H2O)
  Oxygen (C00007, O2)
  H+ (C00080, H)
  Palmitoyl-CoA (C00154, C37H66N7O17P3S)
  Ferricytochrome b5 (C00996)
  Ferrocytochrome b5 (C00999)
  (14Z)-Hexadec-14-enoyl-CoA (C20997)

Substrate-product pairs:
  Palmitoyl-CoA / (14Z)-Hexadec-14-enoyl-CoA (RC03322)

Enzymes:
  palmitoyl-CoA 14-(E/Z)-desaturase (EC 1.14.19.32)

Cross-references:
  RHEA: 46251
